fatty acid synthase - β-ketoreductase (KR) (EC 2.3.1.85): catalytic mechanism

Fatty acid synthase is a multi-enzyme (i.e. enzyme with multiple catalytic domains) involved in the synthesis of palmitic acid from acetyl-CoA, malonyl-CoA, and NADPH. β-ketoreductase (KR) is one catalytic domain of fatty acid synthetase responsible for reduction of β-ketoacyl moiety of the substrate to β-hydroxyacyl by a NADPH cofactor. Structure alignments of the KR domains have revealed that the main residues that interact with the β-ketoacyl substrate and the nicotinamide ring of the NADPH cofactor are similarly placed and are the same for the different organisms.
Reference protein: Fatty acid synthase, FASN (P49327) of Homo sapiens (Human)
Reaction: O-(S-3-oxoacylpantetheine-4'-phosphoryl)-L-serine(1-) residue (CHEBI:78776) + hydron (CHEBI:15378) + NADPH(4-) (CHEBI:57783) => O-[S-(3R)-3-hydroxyacylpantetheine-4'-phosphoryl]serine(1-) residue (CHEBI:78827) + NADP(3-) (CHEBI:58349)

Mechanism proposal 1 (rating 3 of 3): The reaction mechanism of human β-ketoacyl reductase consists of two main stages: (i) a nucleophilic attack of a hydride from NADPH to the β-carbon (Cβ) of the substrate and (ii) β-alkoxide moiety of the substrate deprotonates a nearby Tyr2034, with its protonation restored by a nearby Lys1995, via the ribose’s hydroxyl in NADP+
Step 1. Nucleophilic attack of hydride from the hydrogen of the nicotinamide moiety of NADPH on the Cβ of the substrate.
Step 2. Tyr2034 is deprotonated by the negatively charged Cβ–oxygen atom of β-ketoacyl substrate, forming the hydroxyacyl product.
Step 3. Deprotonation of the C2-hydroxyl of ribose by the negatively charged Tyr2034.
Step 4. Deprotonation of Lys1995 by the alkoxide in the ribose ring of NADP+
Chemical components: hydride transfer, proton transfer, overall product formed
References: A human fatty acid synthase inhibitor binds β-ketoacyl reductase in the keto-substrate site. (PMID:25086508); A QM/MM study of the reaction mechanism of human β-ketoacyl reductase. (PMID:27905606); Epimerase and Reductase Activities of Polyketide Synthase Ketoreductase Domains Utilize the Same Conserved Tyrosine and Serine Residues. (PMID:26863427)

Catalytic residues:
- Ser2021 (Ser2021 in PDB 4piv chain A, CATH 3.40.50.720): electrostatic stabiliser
- Tyr2034 (Tyr2034 in PDB 4piv chain A, CATH 3.40.50.720): electrostatic stabiliser, proton acceptor, proton donor
- Lys1995 (Lys1995 in PDB 4piv chain A, CATH 3.40.50.720): proton donor
- Asn2038 (Asn2038 in PDB 4piv chain A, CATH 3.40.50.720): electrostatic stabiliser
